ACTC1 (Homo sapiens): relations recorded in Comparative Toxicogenomics Database
Gene-to-gene relations here were derived automatically, often by joining two papers through a shared chemical. They need not mean that one gene acts on the other.

ACTC1 has its expression controlled by NOG [PMID 27188386].
ACTC1 has its state changed by OGA.
ACTC1 is affected by 17beta-estradiol [PMID 23184660]; 2,2',5,5'-tetrachlorobiphenyl [PMID 36804509]; Dasatinib [PMID 20579391]; all-trans-retinoic acid [PMID 33167477]; benzo[a]pyrene [PMID 22316170, 27901495]; bisphenol A [PMID 27178563, 27685785, 32145629, 34850234, 37567409]; carbamazepine [PMID 25979313]; carmustine [PMID 15980968]; copper(II) sulfate [PMID 19549813]; cytarabine [PMID 21198554]; dimethyl sulfoxide [PMID 22105179]; dorsomorphin [PMID 27188386]; doxorubicin [PMID 29803840]; entinostat [PMID 26272509, 27188386]; enzyme inhibitor [PMID 23301498]; estriol [PMID 23184660]; folic acid [PMID 17320366, 34742744]; formaldehyde [PMID 17938736]; methamphetamine [PMID 25290377]; methylmercury chloride [PMID 23179753, 26272509, 27188386, 34089799]; p-chloromercuribenzoic acid [PMID 26272509, 27188386]; progesterone [PMID 21795739, 23012394]; sodium arsenite [PMID 19615344]; succimer [PMID 26378955]; sulforaphane [PMID 31838189].
ACTC1 is affected by sunitinib [PMID 31533062]; toluene [PMID 26717081]; trichostatin A [PMID 24935251]; triclosan [PMID 30510588]; urethane [PMID 28818685]; valproic acid [PMID 23179753, 24383497, 24896083, 24935251, 25979313, 26272509 and 2 more].